scutellarein + S-adenosyl-L-methionine = scutellarein 4'-methyl ether + S-adenosyl-L-homocysteine + H(+)
Rhea reaction RHEA:73179

Left side:
- scutellarein [scutellarein(1−)]: CHEBI:78328; formula C15H9O6, charge -1; SMILES O=c1cc(-c2ccc(O)cc2)oc2cc([O-])c(O)c(O)c12
- S-adenosyl-L-methionine [S-adenosyl-L-methionine zwitterion]: CHEBI:59789; formula C15H23N6O5S, charge 1; SMILES C[S+](CC[C@H]([NH3+])C(=O)[O-])C[C@H]1O[C@@H](n2cnc3c(N)ncnc32)[C@H](O)[C@@H]1O
Right side:
- scutellarein 4'-methyl ether [scutellarein-7-olate 4'-methyl ether]: CHEBI:192755; formula C16H11O6, charge -1; SMILES COc1ccc(-c2cc(=O)c3c(O)c(O)c([O-])cc3o2)cc1
- S-adenosyl-L-homocysteine [S-adenosyl-L-homocysteine zwitterion]: CHEBI:57856; formula C14H20N6O5S, charge 0; SMILES Nc1ncnc2c1ncn2[C@@H]1O[C@H](CSCC[C@H]([NH3+])C(=O)[O-])[C@@H](O)[C@H]1O
- H(+) [hydron]: CHEBI:15378; formula H, charge 1; SMILES [H+]
Reaction SMILES (left to right): O=C1C=C(C2=CC=C(O)C=C2)OC2=C1C(O)=C(O)C([O-])=C2.C[S+](CC[C@H]([NH3+])C(=O)[O-])C[C@H]1O[C@@H](N2C=NC3=C2N=CN=C3N)[C@H](O)[C@@H]1O>>COC1=CC=C(C2=CC(=O)C3=C(/C=C([O-])\C(O)=C/3O)O2)C=C1.NC1=NC=NC2=C1N=CN2[C@@H]1O[C@H](CSCC[C@H]([NH3+])C(=O)[O-])[C@@H](O)[C@H]1O.[H+]
Status: approved, chemically balanced.

Enzymes curated in Swiss-Prot (1 proteins, 1 organisms):
- Mentha piperita (Peppermint) (Mentha aquatica x Mentha spicata): OMT4, Flavonoid 4'-O-methyltransferase 4 (Q6VMV8; physiological direction left-to-right; experimental; PMID:14697269)

Literature: PMID:14697269
